# KURIHARA_CASIRNA-LOCI_RDR2-1_DDC_UP

Organism: Arabidopsis thaliana
Source: PlantGSEA

Upregulated AGI code genes with casiRNA loci in both rdr2-1 and ddc (Table 1 PubmedID:18805399)

Genes (17):
ACD6, ACS11, ANK, AT1G60110, AT1G67105, AT3G28899, AT3G29639, AT3G47030, AT5G24240, AT5G38005, AT5G52070, F3H, FMO GS-OX2, LHY, MRU1, QQS, SDC

Collection: Literature
